O-antigen biosynthesis locus of Escherichia coli (PUL0177)
==========================================================

Experimentally studied polysaccharide utilization locus (dbCAN-PUL).
Substrate: O-antigen
Direction: biosynthesis
Organism: Escherichia coli
Genome: AB811600, 1-16476
Loci: BAQ00630.1-BAQ00644.1
Evidence: NMR, sugar utilization assay
PMID: 27293097
CAZyme families: GT4
Paper: Structure and Biosynthesis Gene Cluster of the O-Antigen of Escherichia coli O12. 27293097, Biochemistry (Mosc). 2016 Apr;81(4):401-6. doi: 10.1134/S0006297916040106.

Two polysaccharides were isolated from Escherichia coli O12, the major being identified as the O12-antigen and the minor as the K5-antigen. The polysaccharides were studied by sugar analysis, Smith degradation, and one- and two-dimensional (1)H and (13)C NMR spectroscopy. As a result, the following structure of the O12-polysaccharide was elucidated, which, to our knowledge, has not been hitherto found in bacterial carbohydrates: -->2)-beta-d-Glcp-(1-->6)-alpha-d-GlcpNAc-(1-->3)-alpha-l-FucpNAc-(1-->3)-beta-d-GlcpNAc-(1-->. The -->4)-beta-d-GlcpA-(1-->4)-alpha-d-GlcpNAc-(1--> structure established for the K5-polysaccharide (heparosan) is previously known. Functions of genes in the O-antigen biosynthesis gene cluster of E. coli O12 were assigned by comparison with sequences in the available databases and found to be consistent with the O12-polysaccharide structure.

Genes in order:

wcaM, 1-903 (+)
galF, 1066-1971 (+): transporter, TC 4.D.1.1.3
galF, 2321-3280 (+)
wzx, 3353-4612 (+): transporter, TC 2.A.66.2.1
wzy, 4625-5728 (+): CAZyme, GT4
wzy, 5729-6826 (+)
fnlA, 6833-7867 (+): transporter, TC 9.B.18.2.1
fnlB, 7869-8975 (+)
fnlC, 8972-10102 (+)
fnlC, 10102-11310 (+)
fnlC, 11301-11708 (+)
gnd, 11821-13227 (+)
ugd, 13476-14642 (+)
wzz, 14732-15769 (+)
hisI, 15865-16476 (-)